Arylamine N-acetyltransferase 2 (gene NAT2, UniProt A4Z6U7, HMDBP09131, locus 8p22)

Organism: Homo sapiens
Type: enzyme
General function: Involved in acetyltransferase activity
Domains: Acetyltransf_2 (PF00797)

Reactions:
Acetyl-CoA+an arylamine = Coenzyme A+an N-acetylarylamine (experimental data)
Paraxanthine = 5-Acetylamino-6-formylamino-3-methyluracil (experimental data; R07940)
reaction R08036 (experimental data)
reaction R08248 (experimental data)
reaction R08250 (experimental data)

Associated metabolites:
Aniline; 3-Aminosalicylic acid

Gene Ontology:
Function: catalytic activity; transferase activity; transferase activity, transferring acyl groups; transferase activity, transferring acyl groups other than amino-acyl groups; acyltransferase activity; acetyltransferase activity
Process: metabolic process